MNXR196725: reaction in the MetaNetX namespace

Reaction: 1-[4,5,7,10-tetrahydroxy-3-(3-oxobutanoyl)anthracen-2-yl]pentane-1,2,4-trione + CO2 + H(+) + a holo acp domain within a [polyketide synthase] = acetoacetate + 2-oxo-2-[4,5,7,10-tetrahydroxy-3-(3-oxobutanoyl)anthracen-2-yl]acetyl-[PKS-acp]
Mass and charge balanced.

The same reaction in each source database:
- MetaCyc RXN-13391: 2-oxo-2-[4,5,7,10-tetrahydroxy-3-(3-oxobutanoyl)anthracen-2-yl]acetyl-[PKS-acp] + acetoacetate = 1-[4,5,7,10-tetrahydroxy-3-(3-oxobutanoyl)anthracen-2-yl]pentane-1,2,4-trione + a holo acp domain within a [polyketide synthase] + CO2 + H+
